SEED subsystem: Pterin carbinolamine dehydratase

Functional roles, each with the reactions it catalyses.

Aromatic-amino-acid aminotransferase (EC 2.6.1.57)
  2-Oxoglutarate + L-Phenylalanine <=> L-Glutamate + Phenylpyruvate (rxn00493)
4-hydroxyphenylpyruvate dioxygenase (EC 1.13.11.27)
  O2 + Phenylpyruvate => CO2 + 2-Hydroxyphenylacetate (rxn00999)
  O2 + p-hydroxyphenylpyruvate => CO2 + Homogentisate (rxn01827)
Phenylalanine-4-hydroxylase (EC 1.14.16.1)
  O2 + L-Phenylalanine + Tetrahydrobiopterin => H2O + L-Tyrosine + Dihydrobiopterin (rxn01315)
  O2 + L-Phenylalanine + Tetrahydrobiopterin => L-Tyrosine + 4a-Hydroxytetrahydrobiopterin (rxn04989)
Pterin-4-alpha-carbinolamine dehydratase (EC 4.2.1.96)
  4a-Hydroxytetrahydrobiopterin <=> H2O + Dihydrobiopterin (rxn03236)

Class: Cofactors, Vitamins, Prosthetic Groups, Pigments > Folate and pterines